MNXR121830: reaction in the MetaNetX namespace

Reaction: 2 NADH + CO2 + 3 H(+) + glycine betaine = Trimethylaminoacetone + O2 + 2 NAD(+) + H2O
Mass and charge balanced.
Compounds:
- NADH (MNXM10; chebi:57945), C21H27N7O14P2, charge -2, SMILES NC(=O)C1=CN([C@@H]2O[C@H](COP(=O)([O-])OP(=O)([O-])OC[C@H]3O[C@@H](N4C=NC5=C4N=CN=C5N)[C@H](O)[C@@H]3O)[C@@H](O)[C@H]2O)C=CC1
- CO2 (MNXM13; chebi:16526), CO2, charge 0, SMILES O=C=O
- H(+) (MNXM1; mnx:PROTON), H, charge 1, SMILES [H+]
- glycine betaine (MNXM289; chebi:17750), C5H11NO2, charge 0, SMILES C[N+](C)(C)CC(=O)[O-]
- Trimethylaminoacetone (MNXM13161; chebi:166498), C6H14NO, charge 1, SMILES CC(=O)C[N+](C)(C)C
- O2 (MNXM735438; chebi:15379), O2, charge 0, SMILES O=O
- NAD(+) (MNXM8; chebi:57540), C21H26N7O14P2, charge -1, SMILES NC(=O)C1=CC=C[N+]([C@@H]2O[C@H](COP(=O)([O-])OP(=O)([O-])OC[C@H]3O[C@@H](N4C=NC5=C4N=CN=C5N)[C@H](O)[C@@H]3O)[C@@H](O)[C@H]2O)=C1
- H2O (WATER; mnx:WATER), H2O, charge 0, SMILES [H]O[H]

The same reaction in each source database:
- ModelSEED rxn45329: H2O + 2 NAD + O2 + trimethylaminoacetone = 2 NADH + CO2 + 3 H+ + BET
